Regulation of hepatic gluconeogenesis.Notes: In prolonged fasting, hepatic gluconeogenesis is initiated and catalyzed by a series of enzymes including PC, PEPCK, FBPase and G6Pase
Natural products, an important resource for discovery of multitarget drugs and functional food for regulation of hepatic glucose metabolism. Jian Li, et al. Drug Des Devel Ther. 2018;12:121-135. PMC5768189, F5

Regulation of hepatic gluconeogenesis.Notes: In prolonged fasting, hepatic gluconeogenesis is initiated and catalyzed by a series of enzymes including PC, PEPCK, FBPase and G6Pase. With food intake, the hepatic glucose production pathways are inhibited by the activation of insulin-mediated PI3K/Akt pathway. CREB/TORC-2, HNFs, FoxO1 and a family of nuclear receptors are critical in the activation of hepatic glucose production. The solid black line represents for the pathway under fasting condition and the red dotted line for the feeding condition. See the main text for more specific regulatory pathways.Abbreviations: FBPase, fructose 1,6-bisphosphatase; FoxO1, forkhead box O1; G6Pase, glucose 6-phosphatase; HNF, hepatocyte nuclear factor; PC, pyruvate carboxylase; PEPCK, phosphoenolpyruvate carboxykinase; PI3K, phosphoinositide-3-kinase; PKA, protein kinase A; TORC-2, CREB and its co-activator 2.
